5-methyldeoxycytidine
Mus musculus, Comparative Toxicogenomics Database, MeSH C016569

Effects on cell and tissue processes:
- [2-chloroethyl ethyl sulfide affects metabolic process] which results in increased abundance of 5-methyldeoxycytidine, in Plasma (PMID 34534560)
